Ortholog: isocitrate dehydrogenase (NAD+)
KEGG ortholog K00030
Symbol: IDH3
EC: 1.1.1.41

[Reactions catalysed]
Isocitrate + NAD+ <=> 2-Oxoglutarate + CO2 + NADH + H+ (R00709)

[Pathways]
Citrate cycle (TCA cycle) (map00020)
Metabolic pathways (map01100)
Biosynthesis of secondary metabolites (map01110)
Microbial metabolism in diverse environments (map01120)
Carbon metabolism (map01200)
2-Oxocarboxylic acid metabolism (map01210)
Biosynthesis of amino acids (map01230)

[Modules]
Citrate cycle (TCA cycle, Krebs cycle) (M00009)
Citrate cycle, first carbon oxidation, oxaloacetate => 2-oxoglutarate (M00010)

[Diseases]
Retinitis pigmentosa (H00527)

[Functional classification]
Enzymes > 1. Oxidoreductases > 1.1  Acting on the CH-OH group of donors > 1.1.1  With NAD+ or NADP+ as acceptor > 1.1.1.41  isocitrate dehydrogenase (NAD+)
Enzymes of 2-oxocarboxylic acid metabolism [br01601.html] > 2-Oxoacid chain elongation

[Genes in model organisms]
Homo sapiens (human): IDH3A, IDH3B, IDH3G
Mus musculus (house mouse): Idh3g, Idh3b, 4933405O20Rik, Idh3a
Drosophila melanogaster (fruit fly): Idh3a, CG32026, CG3483, Idh3g, Idh3b
Caenorhabditis elegans (nematode): idhg-2, idhb-1, idhg-1, idha-1
Saccharomyces cerevisiae (budding yeast): IDH1, IDH2
Arabidopsis thaliana (thale cress): IDH-IV, IDH2, IDH-VI, IDH1, IDH-III, IDH-V
Rattus norvegicus (rat): 4933405O20Rikl, Idh3a, Idh3g, Idh3b
Danio rerio (zebrafish): idh3a, idh3b, idh3g
Schizosaccharomyces pombe (fission yeast): idh2, idh1
Oryza sativa japonica (Japanese rice): 4324442, 4329858, 4336169

[Cross-references]
COG: COG0473
GO: 0004449

[References]
Kim YO et al. Identification and functional characterization of a novel, tissue-specific NAD(+)-dependent isocitrate dehydrogenase beta subunit isoform. J Biol Chem 274:36866-75 (1999) doi:10.1074/jbc.274.52.36866
